RNA polymerase II complex (CBP, PCAF, RPB1, BAF47, CYCC, CDK8), chromatin structure modifying
Homo sapiens, CORUM

RNA polymerase II complex contains chromatin structure remodeling activity and histone acetyltransferase activity.Notably, the general transcription factors are absent from this complex.

Functions: DNA binding; nucleus; DNA topological change; DNA-templated transcription
Cell line: HeLa cells
Purification: ion exchange chromatography
Reference: PMID 9710619

Subunits (6):
- CREBBP (CREB binding lysine acetyltransferase): CREB-binding protein
- POLR2A (RNA polymerase II subunit A): DNA-directed RNA polymerase II subunit RPB1
- CCNC (cyclin C): Cyclin-C
- CDK8 (cyclin dependent kinase 8): Cyclin-dependent kinase 8
- SMARCB1 (SWI/SNF related BAF chromatin remodeling complex subunit B1): SWI/SNF-related matrix-associated actin-dependent regulator of chromatin subfamily B member 1
- KAT2B (lysine acetyltransferase 2B): Histone acetyltransferase KAT2B
